# Perphenazine hydrochloride
KEGG drug D04965
Also called: Perphenazine dihydrochloride; PZC (TN)

## Properties
- Formula: C21H26ClN3OS. 2HCl
- Exact mass: 475.1019
- Mol weight: 476.89

## Efficacy
- Antipsychotic, Dopamine D2 receptor antagonist

## Targets
- DRD2

## Pathways of the targets
- Neuroactive ligand-receptor interaction (hsa04080)
- Dopaminergic synapse (hsa04728)

## Metabolism
- Enzyme: CYP2D6

## Class
- Neuropsychiatric agent
- DG01478  Dopamine antagonist
- DG01474  Dopamine D2-receptor antagonist
- DG03200  Antipsychotic agent
- DG01905  Phenothiazine antipsychotics
- Metabolizing enzyme substrate
- DG01644  CYP2D6 substrate

## Classification
- Anatomical Therapeutic Chemical (ATC) classification > N NERVOUS SYSTEM > N05 PSYCHOLEPTICS > N05A ANTIPSYCHOTICS > N05AB Phenothiazines with piperazine structure > N05AB03 Perphenazine
- USP drug classification > Antipsychotics > 1st Generation/Typical > Perphenazine
- Therapeutic category of drugs in Japan > 1  Agents affecting nervous system and sensory organs > 11  Agents affecting central nervous system > 117  Psychotropics > 1172  Phenothiazines
- Drug groups > Neuropsychiatric agent > DG01478  Dopamine antagonist > DG01474  Dopamine D2-receptor antagonist > DG00875  Perphenazine
- Drug groups > Neuropsychiatric agent > DG03200  Antipsychotic agent > DG01905  Phenothiazine antipsychotics > DG00875  Perphenazine
- Drug groups > Metabolizing enzyme substrate > DG01644  CYP2D6 substrate > DG00875  Perphenazine
- Target-based classification of drugs > G Protein-coupled receptors > Rhodopsin family > Dopamine > DRD2
- Drug metabolizing enzymes and transporters [br08309.html] > Drug metabolizing enzymes
- Pharmacogenomic biomarkers [br08341.html] > Polymorphisms and mutations affecting drug response

## Comment
- Phenothiazine derivative
- Therapeutic category: 1172
- ATC code: N05AB03
- Chemical structure group: DG00875
- Product (DG00875): D00503<JP/US> D02037<JP> D04038<JP> D04965<JP>

## Cross-references
- CAS: 2015-28-3
- PubChem: 47206701
- LigandBox: D04965
- J-GLOBAL: J220.090B
